Reaction: Starch (MNXM725899) = beta-cyclodextrin (MNXM729519)
Not balanced or not checked.
Compounds:
- Starch (MNXM725899; sabiorkM:3044), C12H20O11*2, charge 0, SMILES [*]OC1OC(CO)C(OC2OC(CO)C(O[*])C(O)C2O)C(O)C1O
- beta-cyclodextrin (MNXM729519; chebi:495055), C42H70O35, charge 0, SMILES OC[C@H]1O[C@@H]2O[C@H]3[C@H](O)[C@@H](O)[C@@H](O[C@H]4[C@H](O)[C@@H](O)[C@@H](O[C@H]5[C@H](O)[C@@H](O)[C@@H](O[C@H]6[C@H](O)[C@@H](O)[C@@H](O[C@H]7[C@H](O)[C@@H](O)[C@@H](O[C@H]8[C@H](O)[C@@H](O)[C@@H](O[C@H]1[C@H](O)[C@H]2O)O[C@@H]8CO)O[C@@H]7CO)O[C@@H]6CO)O[C@@H]5CO)O[C@@H]4CO)O[C@@H]3CO

The same reaction in each source database:
- SABIO-RK: Starch = beta-Cyclodextrin

Names: cyclomaltodextrin glucanotransferase
EC numbers: 2.4.1.19 (cyclomaltodextrin glucanotransferase)
Source identifiers: SABIO-RK 13625
MetaNetX MNXR132183
